EC 2.4.1.17: glucuronosyltransferase (BRENDA) (part 18 of 18)

Kim, D.; Zheng, Y.F.; Min, J.S.; Park, J.B.; Bae, S.H.; Yoon, K.D.; Chin, Y.W.; Oh, E.; Bae, S.K. In vitro stereoselective inhibition of ginsenosides toward UDP-glucuronosyltransferase (UGT) isoforms (2016), Toxicol. Lett., 259, 1-10 .
Organisms: Homo sapiens
IC50: 0.1 mM for 20(R)-ginsenoside Rg2 (IC50 above 0.1 mM, isoform UGT1A8, at pH 7.4 and 37°C); 0.1 mM for 20(R)-ginsenoside Rh1 (IC50 above 0.1 mM, isoform UGT1A8, at pH 7.4 and 37°C); 0.1 mM for 20(S)-ginsenoside Rg2 (IC50 above 0.1 mM, isoform UGT1A9, at pH 7.4 and 37°C); 0.1 mM for 20(S)-ginsenoside Rh1 (IC50 above 0.1 mM, isoform UGT1A9, at pH 7.4 and 37°C); 0.1 mM for 20(S)-protopanaxadiol (IC50 above 0.1 mM, isoform UGT1A9, at pH 7.4 and 37°C); 0.1 mM for 20(R)-ginsenoside Rg3 (IC50 above 0.1 mM, isoform UGT1A9, at pH 7.4 and 37°C); 0.1 mM for 20(R)-ginsenoside Rh2 (IC50 above 0.1 mM, isoform UGT1A9, at pH 7.4 and 37°C); 0.1 mM for 20(S)-ginsenoside Rh2 (IC50 above 0.1 mM, isoform UGT1A9, at pH 7.4 and 37°C); 0.1 mM for 20(R)-protopanaxadiol (IC50 above 0.1 mM, isoform UGT1A9, at pH 7.4 and 37°C); 0.1 mM for 20(R)-ginsenoside Rg2 (IC50 above 0.1 mM, isoform UGT1A9, at pH 7.4 and 37°C); 0.1 mM for 20(R)-ginsenoside Rh1 (IC50 above 0.1 mM, isoform UGT1A9, at pH 7.4 and 37°C); 0.1 mM for 20(R)-protopanaxatriol (IC50 above 0.1 mM, isoform UGT1A9, at pH 7.4 and 37°C); 0.1 mM for 20(S)-protopanaxatriol (IC50 above 0.1 mM, isoform UGT1A9, at pH 7.4 and 37°C); 0.1 mM for 20(S)-ginsenoside Rg2 (IC50 above 0.1 mM, isoform UGT2B15, at pH 7.4 and 37°C); 0.1 mM for 20(S)-ginsenoside Rh1 (IC50 above 0.1 mM, isoform UGT2B15, at pH 7.4 and 37°C); 0.1 mM for 20(S)-protopanaxadiol (IC50 above 0.1 mM, isoform UGT2B15, at pH 7.4 and 37°C); 0.1 mM for 20(R)-ginsenoside Rh2 (IC50 above 0.1 mM, isoform UGT2B15, at pH 7.4 and 37°C); 0.1 mM for 20(R)-ginsenoside Rg2 (IC50 above 0.1 mM, isoform UGT2B15, at pH 7.4 and 37°C); 0.1 mM for 20(R)-ginsenoside Rh1 (IC50 above 0.1 mM, isoform UGT2B15, at pH 7.4 and 37°C); 0.1 mM for 20(S)-ginsenoside Rg2 (IC50 above 0.1 mM, isoform UGT2B7, at pH 7.4 and 37°C); 0.1 mM for 20(S)-ginsenoside Rh1 (IC50 above 0.1 mM, isoform UGT2B7, at pH 7.4 and 37°C); 0.1 mM for 20(R)-ginsenoside Rg3 (IC50 above 0.1 mM, isoform UGT2B7, at pH 7.4 and 37°C); 0.1 mM for 20(R)-ginsenoside Rh2 (IC50 above 0.1 mM, isoform UGT2B7, at pH 7.4 and 37°C); 0.1 mM for 20(S)-ginsenoside Rh2 (IC50 above 0.1 mM, isoform UGT2B7, at pH 7.4 and 37°C); 0.1 mM for 20(R)-protopanaxadiol (IC50 above 0.1 mM, isoform UGT2B7, at pH 7.4 and 37°C); 0.1 mM for 20(R)-ginsenoside Rg2 (IC50 above 0.1 mM, isoform UGT2B7, at pH 7.4 and 37°C); 0.1 mM for 20(R)-ginsenoside Rh1 (IC50 above 0.1 mM, isoform UGT2B7, at pH 7.4 and 37°C); 0.1 mM for 20(S)-protopanaxadiol (IC50 below 0.1 mM, isoform UGT1A3, at pH 7.4 and 37°C)
Localisation: microsome
Source tissue: intestine; liver
Names used: UDP-glucuronosyltransferase; UGT1A1 (isoform); UGT1A10 (isoform); UGT1A3 (isoform); UGT1A4 (isoform); UGT1A6 (isoform); UGT1A7 (isoform); UGT1A8 (isoform); UGT1A9 (isoform); UGT2B15 (isoform); UGT2B7 (isoform)

Li, F.; Wang, S.; Lu, D.; Wang, Y.; Dong, D.; Wu, B. Identification of UDP-glucuronosyltransferases 1A1, 1A3 and 2B15 as the main contributors to glucuronidation of bakuchiol, a natural biologically active compound (2017), Xenobiotica, 47, 369-375 .
Organisms: Homo sapiens
Protein: UGT1A1 (P22309), UGT1A3 (P35503), UGT2B15 (P54855)
Substrates and products: 5-hydroxyrofecoxib + UDP-glucuronate -> UDP + 5-hydroxyrofecoxib beta-D-glucuronide; bakuchiol + UDP-glucuronate -> UDP + bakuchiol beta-D-glucuronide (bakuchiol is 1-(4-hydroxyphenyl)-3,7-dimethyl-3-vinyl-1,6-octadiene. Isoform UGT1A1 is a main contributor to glucuronidation of bakuchiol); bakuchiol + UDP-glucuronate -> UDP + bakuchiol beta-D-glucuronide (bakuchiol is 1-(4-hydroxyphenyl)-3,7-dimethyl-3-vinyl-1,6-octadiene. Isoform UGT1A3 is a main contributor to glucuronidation of bakuchiol); bakuchiol + UDP-glucuronate -> UDP + bakuchiol beta-D-glucuronide (bakuchiol is 1-(4-hydroxyphenyl)-3,7-dimethyl-3-vinyl-1,6-octadiene. Isoform UGT2B15 is a main contributor to glucuronidation of bakuchiol); beta-estradiol + UDP-glucuronate -> UDP + beta-estradiol 3-O-beta-D-glucuronoside; chenodeoxycholic acid + UDP-glucuronate -> UDP + chenodeoxycholic acid 24-beta-D-glucuronoside
KM: 0.0035 mM for bakuchiol (isoform UGT2B15, at pH 7.4 and 37°C); 0.00441 mM for bakuchiol (isoform Ugt1a1, at pH 7.4 and 37°C); 0.01005 mM for bakuchiol (isoform UGT1A3, at pH 7.4 and 37°C)
Source tissue: liver
Names used: UDP-glucuronosyltransferase; UGT1A1 (isoform); UGT1A3 (isoform); UGT2B15 (isoform)

He, G.; Troberg, J.; Lv, X.; Xia, Y.L.; Zhu, L.L.; Ning, J.; Ge, G.B.; Finel, M.; Yang, L. Identification and characterization of human UDP-glucuronosyltransferases responsible for xanthotoxol glucuronidation (2018), Xenobiotica, 48, 109-116 .
Organisms: Homo sapiens
Protein: UGT2B7 (P16662), UGT1A6 (P19224), UGT1A1 (P22309), UGT1A3 (P35503), UGT1A10 (Q9HAW8), UGT1A8 (Q9HAW9)
Substrates and products: xanthotoxol + UDP-glucuronate -> UDP + xanthotoxol 8-O-glucuronide; xanthotoxol + UDP-glucuronate -> UDP + xanthotoxol 8-O-glucuronide (isoform UGT1A1 is mainly responsible for xanthotoxol glucuronidation in the human liver); xanthotoxol + UDP-glucuronate -> UDP + xanthotoxol 8-O-glucuronide (isoform UGT1A10 is mainly responsible for xanthotoxol glucuronidation in the human small intestine); xanthotoxol + UDP-glucuronate -> UDP + xanthotoxol 8-O-glucuronide (isoform UGT2B7 is mainly responsible for xanthotoxol glucuronidation in the human liver)
Inhibitors (-): xanthotoxol (substrate inhibition of isoform UGT1A1; substrate inhibition of isoform UGT1A10; substrate inhibition of isoform UGT1A8)
Ki: 0.2639 mM for xanthotoxol (isoform UGT1A8, at pH 7.4 and 37°C); 0.612 mM for xanthotoxol (isoform UGT1A10, at pH 7.4 and 37°C); 1.184 mM for xanthotoxol (isoform UGT1A1, at pH 7.4 and 37°C); 1.8 mM for xanthotoxol (enzyme from intestinal microsomes, at pH 7.4 and 37°C)
KM: 0.00579 mM for xanthotoxol (enzyme from liver microsomes, at pH 7.4 and 37°C); 0.0125 mM for xanthotoxol (isoform UGT1A10, at pH 7.4 and 37°C); 0.0345 mM for xanthotoxol (enzyme from intestinal microsomes, at pH 7.4 and 37°C); 0.04191 mM for xanthotoxol (isoform UGT1A6, at pH 7.4 and 37°C); 0.2024 mM for xanthotoxol (isoform UGT1A8, at pH 7.4 and 37°C); 0.2586 mM for xanthotoxol (isoform UGT1A3, at pH 7.4 and 37°C); 0.4593 mM for xanthotoxol (isoform Ugt1a1, at pH 7.4 and 37°C)
Function: metabolism (isoform UGT1A1 is mainly responsible for xanthotoxol glucuronidation in the human liver); metabolism (isoform UGT1A10 is mainly responsible for xanthotoxol glucuronidation in the human small intestine); metabolism (isoform UGT2B7 is mainly responsible for xanthotoxol glucuronidation in the human liver)
Localisation: microsome
Source tissue: liver; small intestine
Names used: UDP-glucuronosyltransferase; UGT1A1 (isoform); UGT1A10 (isoform); UGT1A3 (isoform); UGT1A6 (isoform); UGT1A8 (isoform); UGT2B7 (isoform)

Vergara, A.G.; Watson, C.J.W.; Chen, G.; Lazarus, P. UDP-glycosyltransferase 3A metabolism of polycyclic aromatic hydrocarbons potential importance in aerodigestive tract tissues (2020), Drug Metab. Dispos., 48, 160-168 .
Organisms: Homo sapiens
Protein: UGT3A2 (Q3SY77), UGT3A1 (Q6NUS8)
Natural substrates and products: UDP-glucuronate + acceptor -> UDP + acceptor beta-D-glucuronoside
Substrates and products: 1-hydroxy-benzo[a]pyrene + UDP-D-glucose -> benzo[a]pyrenil-1-O-D-glucoside + UDP (UGT3A2-overexpressing microsomes); 1-hydroxy-pyrene + UDP-D-xylose -> pyrene 1-O-D-xyloside + UDP; 1-hydroxypyrene + UDP-D-glucose -> pyrene 1-O-D-glucoside + UDP; 1-hydroxypyrene + UDP-glucuronate -> pyrene 1-O-glucuronide + UDP; 1-hydroxypyrene + UDP-N-acetylglucosamine -> pyrenil-1-O-(N-acetylglucosaminide) + UDP (activity of only UGT3A1-overexpressing microsomes, not wild-type cell microsomes); 1-naphthol + UDP-D-glucose -> naphthyl-1-O-D-glucoside + UDP (UGT3A2-overexpressing microsomes); 3-hydroxy-benzo[a]pyrene + UDP-D-glucose -> benzo[a]pyrenil-3-O-D-glucoside + UDP (UGT3A2-overexpressing microsomes); 5-methylchrysene-1,2-diol + UDP-D-glucose -> 1-hydroxy-5-methylchrysene-2-O-D-glucoside + UDP (UGT3A2-overexpressing microsomes); 5-methylchrysene-1,2-diol + UDP-D-glucose -> 2-hydroxy-5-methylchrysene-1-O-D-glucoside + UDP (UGT3A2-overexpressing microsomes); 5-methylchrysene-1,2-diol + UDP-D-xylose -> 1-hydroxy-5-methylchrysene-2-O-D-xyloside + UDP (UGT3A2-overexpressing microsomes); 5-methylchrysene-1,2-diol + UDP-D-xylose -> 2-hydroxy-5-methylchrysene-1-O-D-xyloside + UDP (UGT3A2-overexpressing microsomes); 7-hydroxy-benzo[a]pyrene + UDP-D-glucose -> benzo[a]pyrenil-7-O-D-glucoside + UDP (UGT3A2-overexpressing microsomes); 8-hydroxy-benzo[a]pyrene + UDP-glucuronate -> benzo[a]pyrenil-8-O-glucuronide + UDP (activity of only UGT3A1-overexpressing microsomes, not wild-type cell microsomes); 9-hydroxy-benzo[a]pyrene + UDP-D-glucose -> benzo[a]pyrenil-9-O-D-glucoside + UDP (UGT3A2-overexpressing microsomes); benzo[a]pyrene-7,8-diol + UDP-D-glucose -> 7-hydroxy-benzo[a]pyrene-8-O-D-glucoside + UDP (UGT3A2-overexpressing microsomes); benzo[a]pyrene-7,8-diol + UDP-D-glucose -> 8-hydroxy-benzo[a]pyrene-7-O-D-glucoside + UDP (UGT3A2-overexpressing microsomes); benzo[a]pyrene-7,8-diol + UDP-D-xylose -> 7-hydroxy-benzo[a]pyrene-8-O-D-xyloside + UDP (UGT3A2-overexpressing microsomes); benzo[a]pyrene-7,8-diol + UDP-D-xylose -> 8-hydroxy-benzo[a]pyrene-7-O-D-xyloside + UDP (UGT3A2-overexpressing microsomes); benzo[a]pyrene-9,10-diol + UDP-D-glucose -> 10-hydroxy-benzo[a]pyrene-9-O-D-glucoside + UDP (UGT3A2-overexpressing microsomes); benzo[a]pyrene-9,10-diol + UDP-D-glucose -> 9-hydroxy-benzo[a]pyrene-10-O-D-glucoside + UDP (UGT3A2-overexpressing microsomes); benzo[a]pyrene-9,10-diol + UDP-D-xylose -> 10-hydroxy-benzo[a]pyrene-9-O-D-xyloside + UDP (UGT3A2-overexpressing microsomes); benzo[a]pyrene-9,10-diol + UDP-D-xylose -> 9-hydroxy-benzo[a]pyrene-10-O-D-xyloside + UDP (UGT3A2-overexpressing microsomes); benzo[a]pyrene-9,10-diol + UDP-glucuronate -> 10-hydroxy-benzo[a]pyrene-9-O-glucuronide + UDP (activity of only UGT3A1-overexpressing microsomes, not wild-type cell microsomes); benzo[a]pyrene-9,10-diol + UDP-glucuronate -> 9-hydroxy-benzo[a]pyrene-10-O-glucuronide + UDP (activity of only UGT3A1-overexpressing microsomes, not wild-type cell microsomes); benzo[a]pyrene-9,10-diol + UDP-N-acetylglucosamine -> 10-hydroxybenzo[a]pyrene 9-O-(N-acetylglucosaminide) + UDP (activity of only UGT3A1-overexpressing microsomes, not wild-type cell microsomes); benzo[a]pyrene-9,10-diol + UDP-N-acetylglucosamine -> 9-hydroxybenzo[a]pyrene 10-O-(N-acetylglucosaminide) + UDP (activity of only UGT3A1-overexpressing microsomes, not wild-type cell microsomes); dibenzo[a,1]pyrene-11,12-diol + UDP-D-glucose -> 11-hydroxy-benzo[a]pyrene-12-O-D-glucoside + UDP (UGT3A2-overexpressing microsomes); dibenzo[a,1]pyrene-11,12-diol + UDP-D-glucose -> 12-hydroxy-benzo[a]pyrene-11-O-D-glucoside + UDP (UGT3A2-overexpressing microsomes); dibenzo[a,1]pyrene-11,12-diol + UDP-D-xylose -> 11-hydroxy-benzo[a]pyrene-12-O-D-xyloside + UDP (UGT3A2-overexpressing microsomes); dibenzo[a,1]pyrene-11,12-diol + UDP-D-xylose -> 12-hydroxy-benzo[a]pyrene-11-O-D-glucoside + UDP (UGT3A2-overexpressing microsomes); isozyme UGT3A1 can also use UDP-N-acetylglucosamine as cosubstrate. UGT3A1-overexpressing microsomes also demonstrates activity against 8-hydroxy-benzo[a]pyrene (8-OH-BaP) and BaP-9,10-diol. Two GlcNAc conjugates are observed for BaP-9,10-diol, likely representing N-acetylglucosaminides at the 9- and 10-diol positions. No detectable glycosylation activity for any other PAH tested is seen with UGT3A1-overexpressing microsomes. No glycosylation is observed for microsomes from the parent HEK293 cell line for 1-OH-pyrene, 8-OH-BaP, or BaP-9,10-diol using UDP-GlcNAc as cosubstrate or when using either UDP-Glc, UDP-Xyl, or UDP-GlcUA as cosubstrate
Substrates and products: UGT3A2 exhibits glycosylation activity against all of the simple and complex polycyclic aromatic hydrocarbons (PAHs)tested. Isozyme UGT3A2 can also use UDP-D-glucose and UDP-D-xylose as cosubstrates. After screening for activity against the PAH substrates, kinetic parameters are determined for UGT3A2 using UDP-Glc or UDPXyl as cosubstrates
KM: Michaelis-Menten kinetics; Michaelis-Menten kinetics, kinetic parameters are determined for UGT3A2 using UDP-Glc or UDP-Xyl as cosubstrates; 0.0012 mM for 1-hydroxy-pyrene (with UDP-D-xylose, recombinant enzyme in microsomes, pH 7.4, 37°C); 0.0033 mM for 1-hydroxy-pyrene (with UDP-D-glucose, recombinant enzyme in microsomes, pH 7.4, 37°C); 0.0061 mM for 1-hydroxy-benzo[a]pyrene (with UDP-D-xylose, recombinant enzyme in microsomes, pH 7.4, 37°C); 0.0072 mM for 3-hydroxy-benzo[a]pyrene (with UDP-D-xylose, recombinant enzyme in microsomes, pH 7.4, 37°C); 0.0075 mM for 3-hydroxy-benzo[a]pyrene (with UDP-D-glucose, recombinant enzyme in microsomes, pH 7.4, 37°C); 0.0078 mM for 7-hydroxy-benzo[a]pyrene (with UDP-D-glucose, recombinant enzyme in microsomes, pH 7.4, 37°C); 0.0085 mM for 7-hydroxy-benzo[a]pyrene (with UDP-D-xylose, recombinant enzyme in microsomes, pH 7.4, 37°C); 0.0096 mM for 9-hydroxy-benzo[a]pyrene (with UDP-D-xylose, recombinant enzyme in microsomes, pH 7.4, 37°C); 0.011 mM for 1-hydroxy-benzo[a]pyrene (with UDP-D-glucose, recombinant enzyme in microsomes, pH 7.4, 37°C); 0.012 mM for 9-hydroxy-benzo[a]pyrene (with UDP-D-glucose, recombinant enzyme in microsomes, pH 7.4, 37°C); 0.096 mM for dibenzo[a,1]pyrene-11,12-diol (with UDP-D-glucose, recombinant enzyme in microsomes, pH 7.4, 37°C); 0.12 mM for benzo[a]pyrene-9,10-diol (with UDP-D-xylose, recombinant enzyme in microsomes, pH 7.4, 37°C); 0.124 mM for 5-methylchrysene-1,2-diol (with UDP-D-xylose, recombinant enzyme in microsomes, pH 7.4, 37°C); 0.129 mM for 1-naphthol (with UDP-D-xylose, recombinant enzyme in microsomes, pH 7.4, 37°C); 0.143 mM for dibenzo[a,1]pyrene-11,12-diol (with UDP-D-xylose, recombinant enzyme in microsomes, pH 7.4, 37°C); 0.168 mM for Benzo[a]pyrene-7,8-diol (with UDP-D-xylose, recombinant enzyme in microsomes, pH 7.4, 37°C); 0.19 mM for benzo[a]pyrene-9,10-diol (with UDP-D-glucose, recombinant enzyme in microsomes, pH 7.4, 37°C); 0.225 mM for 1-naphthol (with UDP-D-glucose, recombinant enzyme in microsomes, pH 7.4, 37°C); 0.397 mM for Benzo[a]pyrene-7,8-diol (with UDP-D-glucose, recombinant enzyme in microsomes, pH 7.4, 37°C); 1.25 mM for 5-methylchrysene-1,2-diol (with UDP-D-glucose, recombinant enzyme in microsomes, pH 7.4, 37°C)
Function: evolution (UGT3A enzymes are functionally distinct from other UGT subfamilies (which use UDP-glucuronic acid as a cosubstrate) due to their utilization of alternative cosubstrates (UDP-N-acetylglucosamine for UGT3A1, and UDP-glucose and UDP-xylose for UGT3A2). The overall expression level in tissue is higher for isozyme UGT3A2 compared to isozyme UGT3A1); malfunction (UGT3A1-overexpressing microsomes also demonstrates activity against 8-hydroxy-benzo[a]pyrene (8-OH-BaP) and BaP-9,10-diol. Two GlcNAc conjugates are observed for BaP-9,10-diol, likely representing N-acetylglucosaminides at the 9- and 10-diol positions. No detectable glycosylation activity for any other PAH tested is seen with UGT3A1-overexpressing microsomes); malfunction (UGT3A2-overexpressing microsomes show UGT3A2 activity against all of the PAHs tested using UDP-Glc as cosubstrate. In addition to 1-OH-pyrene, UGT3A2-overexpressing microsomes exhibit high activity against the simple PAHs (1-OH-BaP, 3-OH-BaP, 7-OH-BaP, and 9-OH-BaP) to form glucoside metabolites); physiological function (polycyclic aromatic hydrocarbons (PAHs) are potent carcinogens and are a primary risk factor for the development of lung and other aerodigestive tract cancers in smokers. The detoxification of PAHs by glucuronidation is well-characterized for the UDP-glycosyltransferase (UGT) 1A, 2A, and 2B subfamilies); physiological function (polycyclic aromatic hydrocarbons (PAHs) are potent carcinogens and are a primary risk factor for the development of lung and other aerodigestive tract cancers in smokers. The detoxification of PAHs by glucuronidation is well-characterized for the UDP-glycosyltransferase (UGT) 1A, 2A, and 2B subfamilies. UGT3A2 is highly active against PAHs with either UDP-glucose or UDP-xylose as a cosubstrate: UGT3A2 plays an important role in the detoxification of PAHs in aerodigestive tract tissues, and that there may be cosubstrate-dependent differences in the detoxification of PAHs by UGT3A2)
Localisation: membrane; microsome
Source tissue: aerodigestive tract; breast; breast (low expression level); colon; colon (low expression level); esophagus; esophagus (very low expression level); HEK-293 cell; jejunum; larynx; liver (high expression level); liver (low expression level); lung; lung (low expression level); UGT3A1 exhibits the highest expression in liver with lower expression in aerodigestive tract tissues. Tissue expression pattern, overview; UGT3A2 is well expressed in extrahepatic tissues. Tissue expression pattern, overview; mouth (floor of mouth, high expression level); mouth (floor of mouth, very low expression level); tongue; tonsil; tonsil (very low expression level); trachea
pH optimum: 7.4 (assay at)
Temperature optimum: 37 °C (assay at)
Cloning: gene UGT3A1, functional recombinant overexpression of His-tagged isozyme in HEK-293 cells, subcloning in Escherichia coli TOP10 cells; gene UGT3A2, recombinant overexpression in HEK-293 cells
Purification: microsome preparation from wild-type and UGT3A1-overexpressing HEK-293 cells; microsome preparation from wild-type and UGT3A2-overexpressing HEK-293 cells
Names used: UGT3A1; UGT3A2

Liu, Y.; Badee, J.; Takahashi, R.H.; Schmidt, S.; Parrott, N.; Fowler, S.; Mackenzie, P.I.; Coughtrie, M.W.H.; Collier, A.C. Coexpression of human hepatic uridine diphosphate glucuronosyltransferase proteins implications for ontogenetic mechanisms and isoform coregulation (2020), J. Clin. Pharm., 60, 722-733 .
Organisms: Homo sapiens
Protein: UGT1A9 (O60656), UGT2B7 (P16662), UGT1A6 (P19224), UGT1A1 (P22309), UGT1A4 (P22310), UGT1A3 (P35503), UGT3A2 (Q3SY77), UGT3A1 (Q6NUS8)
Natural substrates and products: UDP-glucuronate + acceptor -> UDP + acceptor beta-D-glucuronoside
Function: physiological function (the uridine diphosphate glucuronosyltransferases (UGTs) catalyze glucuronidation to facilitate systemic and local clearance of numerous chemicals and drugs)
Localisation: membrane; microsome
Source tissue: liver (protein expression of UGT isozymes 1A1, 1A3, 1A4, 1A6, 1A9, 2B7, 3A1, and 3A2 using western blots from 164 healthy human liver samples, comparing expression with age and sex, relative protein levels among major human hepatic UGTs, detailed overview); in children aged below 18 years, UGT1A4 and UGT1A9 protein expressions is significantly correlated, but not for adults aged above 18 years. UGT1A3 expression is always significantly correlated with other UGT1A isoforms in all adults aged below 18 years. Expression of UGT1A6 and UGT1A9 correlates in the entire sample population; in children aged below 18 years, UGT1A4 and UGT1A9 protein expressions is significantly correlated, but not for adults aged above 18 years. UGT1A3 expression is always significantly correlated with other UGT1A isoforms in all adults aged below 18 years. In individuals aged above 12 years, expression of UGT1A1/1A4, UGT1A1/1A6,UGT1A1/1A9,and UGT1A4/1A6 significantly correlates, which is not observed in children aged below 12 years. In contrast, UGT1A4/2B7 show significant correlation in children aged below 12 years,but not in individuals aged above 12 years,and this is observed in female but not male individuals. UGT1A4 and UGT2B7 correlate more highly in male than female individuals. UGT1A4 and UGT1A6 protein correlate more significantly in female than male individuals; isozyme UGT3A1 expression significantly increases with age from childhood to age over 65 years. UGT1A3 expression is always significantly correlated with other UGT1A isoforms in all adults aged below 18 years. Expression of UGT3A1 and UGT3A2 correlates in the entire sample population, but UGT3As do not correlate with other UGTs. UGT3A1/3A2 correlate more highly in male than female individuals; isozyme UGT3A2 expression significantly increases with age from childhood to age over 65 years. UGT1A3 expression is always significantly correlated with other UGT1A isoforms in all adults aged below 18 years. Expression of UGT3A1 and UGT3A2 correlates in the entire sample population, but UGT3As do not correlate with other UGTs. UGT3A1/3A2 correlate more highly in male than female individuals; UGT1A3 expression is always significantly correlated with other UGT1A isoforms in all adults aged below 18 years. In individuals aged above 12 years, expression of UGT1A1/1A4, UGT1A1/1A6,UGT1A1/1A9,and UGT1A4/1A6 significantly correlates, which is not observed in children aged below 12 years. In contrast, UGT1A4/2B7 show significant correlation in children aged below 12 years,but not in individuals aged above 12 years,and this is observed in female but not male individuals. UGT1A3 and UGT1A1 correlate more highly in male than female individuals; UGT1A3 expression is always significantly correlated with other UGT1A isoforms in all adults aged below 18 years. In individuals aged above 12 years, expression of UGT1A1/1A4, UGT1A1/1A6,UGT1A1/1A9,and UGT1A4/1A6 significantly correlates, which is not observed in children aged below 12 years. In contrast, UGT1A4/2B7 show significant correlation in children aged below 12 years,but not in individuals aged above 12 years,and this is observed in female but not male individuals. UGT1A4 and UGT2B7 correlate more highly in male than female individuals; UGT1A3 expression is always significantly correlated with other UGT1A isoforms in all adults aged below 18 years. UGT1A3 and UGT1A1 correlate more highly in male than female individuals; UGT1A6 levels are significantly higher in children than in adults. UGT1A3 expression is always significantly correlated with other UGT1A isoforms in all adults aged below 18 years. In individuals aged above 12 years, expression of UGT1A1/1A4, UGT1A1/1A6,UGT1A1/1A9,and UGT1A4/1A6 significantly correlates, which is not observed in children aged below 12 years. In contrast, UGT1A4/2B7 show significant correlation in children aged below 12 years,but not in individuals aged above 12 years,and this is observed in female but not male individuals. Expression of UGT1A6 and UGT1A9 correlates in the entire sample population. UGT1A4 and UGT1A6 protein correlate more significantly in female than male individuals
Names used: UGT1A1; UGT1A3; UGT1A4; UGT1A6; UGT1A9; UGT2B7; UGT3A1; UGT3A2

Rennie, E.A.; Ebert, B.; Miles, G.P.; Cahoon, R.E.; Christiansen, K.M.; Stonebloom, S.; Khatab, H.; Twell, D.; Petzold, C.J.; Adams, P.D.; Dupree, P.; Heazlewood, J.L.; Cahoon, E.B.; Scheller, H.V. Identification of a sphingolipid alpha-glucuronosyltransferase that is essential for pollen function in Arabidopsis (2014), Plant Cell, 26, 3314-3325 .
Organisms: Arabidopsis thaliana, Nicotiana benthamiana
Protein: IPUT1 (Q8GWB7) [Arabidopsis thaliana]; cv. Domin [Nicotiana benthamiana]
Natural substrates and products: UDP-glucuronate + acceptor -> UDP + acceptor beta-D-glucuronoside (transfer of glucuronic acid (GlcA) from UDP-GlcA to glycosyl inositol phosphorylceramides (GIPCs)) [Nicotiana benthamiana, Arabidopsis thaliana]
Function: evolution (IPUT1 belongs to a glycosyltransferase family that transfers sugars with a retaining mechanism resulting in alpha-linked sugars, consistent with the alpha conformation of the GlcA in glycosyl inositol phosphorylceramides (GIPCs)) [Nicotiana benthamiana, Arabidopsis thaliana]; malfunction (overexpression or silencing of IPUT1 in Nicotiana benthamiana results in an increase or a decrease, respectively, in IPC glucuronosyltransferase activity in vitro. Plants in which IPUT1 is silenced accumulate IPC, the immediate precursor, as well as ceramides and glucosylceramides. Plants overexpressing IPUT1 show an increased content of GIPCs. Mutations in IPUT1 are not transmitted through pollen, indicating that these sphingolipids are essential in plants) [Nicotiana benthamiana]; metabolism (the enzyme is involved in the plant-type sphingolipid pathway) [Nicotiana benthamiana, Arabidopsis thaliana]; physiological function (inositol phosphorylceramide glucuronosyltransferase1 (IPUT1) transfers GlcA from UDP-GlcA to glycosyl inositol phosphorylceramides (GIPCs)) [Nicotiana benthamiana, Arabidopsis thaliana]
Localisation: membrane [Nicotiana benthamiana, Arabidopsis thaliana]; microsome [Nicotiana benthamiana, Arabidopsis thaliana]
Source tissue: pollen [Nicotiana benthamiana, Arabidopsis thaliana]
Variants: introduction of Arabdiopsis thaliana IPUT1 gene together with genes for a UDP-glucose dehydrogenase from Arabidopsis thaliana and a human UDP-GlcA transporter into a yeast mutant deficient in the endogenous inositol phosphorylceramide (IPC) mannosyltransferase. In this engineered yeast strain, IPUT1 transfers GlcA to IPC [Arabidopsis thaliana]; overexpression or silencing of IPUT1 in Nicotiana benthamiana results in an increase or a decrease, respectively, in IPC glucuronosyltransferase activity in vitro. Plants in which IPUT1 is silenced accumulate IPC, the immediate precursor, as well as ceramides and glucosylceramides. Plants overexpressing IPUT1 show an increased content of GIPCs. Mutations in IPUT1 are not transmitted through pollen, indicating that these sphingolipids are essential in plants. Silencing of the Nicotiana benthamiana IPUT1 homologue results in a reduction of the [14C]GlcA-IPC band to about 35% of that produced by GUS-silenced control microsomes [Nicotiana benthamiana]
pH optimum: 7 (assay at) [Nicotiana benthamiana, Arabidopsis thaliana]
Temperature optimum: 21 °C (assay at) [Nicotiana benthamiana, Arabidopsis thaliana]
Cloning: gene IPUT1, functional enzyme overexpression in Saccharomyces cerevisiae, coexpression with a human UDP-GlcA transporter, GIPCs from Saccharomyces cerevisiae do not contain GlcA. Production of GlcA-IPC in yeast [Arabidopsis thaliana]; IPUT1 overexpression in Saccharomyces Nicotiana benthamiana using the Agrobacterium tumefaciens strain C58-1 transfection method, coexpression with a glucuronosyltransferase, GUX1. Total glucosylceramide levels decrease slightly compared with the p19 control, while levels of GlcN-GlcA-IPC increase [Nicotiana benthamiana]
Names used: inositol phosphorylceramide glucuronosyltransferase1 [Nicotiana benthamiana, Arabidopsis thaliana]; IPUT1 [Nicotiana benthamiana, Arabidopsis thaliana]